MNXR146501: Transaldolase

Reaction: beta-D-fructose 6-phosphate (MNXM1107898) + 2 H(+) (MNXM1) + D-erythrose 4-phosphate (MNXM258) = glyceraldehyde 3-phosphate (MNXM1372044) + D-sedoheptulose 7-phosphate (MNXM733314)
Mass and charge balanced.
Compounds:
- beta-D-fructose 6-phosphate (MNXM1107898; chebi:57634), C6H11O9P, charge -2, SMILES O=P([O-])([O-])OC[C@H]1O[C@](O)(CO)[C@@H](O)[C@@H]1O
- H(+) (MNXM1; mnx:PROTON), H, charge 1, SMILES [H+]
- D-erythrose 4-phosphate (MNXM258; chebi:16897), C4H7O7P, charge -2, SMILES O=C[C@H](O)[C@H](O)COP(=O)([O-])[O-]
- glyceraldehyde 3-phosphate (MNXM1372044; chebi:17138), C3H7O6P, charge 0, SMILES O=CC(O)COP(=O)(O)O
- D-sedoheptulose 7-phosphate (MNXM733314; chebi:57483), C7H13O10P, charge -2, SMILES O=C(CO)[C@@H](O)[C@H](O)[C@H](O)[C@H](O)COP(=O)([O-])[O-]
EC numbers: 2.2.1.2 (transaldolase)

The same reaction in each source database:
- BiGG TALA (Transaldolase): D-Erythrose 4-phosphate + D-Fructose 6-phosphate = Glyceraldehyde 3-phosphate + Sedoheptulose 7-phosphate
- BiGG TALA_h (Transaldolase): Glyceraldehyde 3-phosphate + Sedoheptulose 7-phosphate = D-Erythrose 4-phosphate + D-Fructose 6-phosphate
